EC 4.2.2.9: pectate disaccharide-lyase

Other names: exo-PATE; exopectate lyase; exopectic acid transeliminase; exo-PGL; exopolygalacturonate lyase; exopolygalacturonic acid-trans-eliminase; PATE; pectate exo-lyase
Class: Lyases (EC 4.-.-.-) > Carbon-oxygen lyases (EC 4.2.-.-) > Acting on polysaccharides (EC 4.2.2.-)
Reaction catalysed:
- [(1->4)-alpha-D-galacturonosyl](n) = 4-(4-deoxy-alpha-D-galact-4-enuronosyl)-D-galacturonate + [(1->4)-alpha-D-galacturonosyl](n-2)
Rhea reactions: [(1->4)-alpha-D-galacturonosyl](n) = 4-(4-deoxy-alpha-D-galact-4-enuronosyl)-D-galacturonate + [(1->4)-alpha-D-galacturonosyl](n-2) (RHEA:57104)
Comments:
- The enzyme catalyzes the eliminative cleavage of an unsaturated disaccharide from the reducing end of homogalacturonan (the backbone of smooth regions of pectate, also known as de-esterified pectin).
Cofactors recorded on its proteins: Cu cation (1), Mn(2+) (1), Ni(2+) (1), Ca(2+) (1)
Pathways recorded on its proteins:
- Glycan metabolism; pectin degradation (1)

Swiss-Prot proteins (2 in 2 organisms):
- Dickeya chrysanthemi (Pectobacterium chrysanthemi) (Erwinia chrysanthemi): pelX (P22751)
- Dickeya dadantii (strain 3937) (Erwinia chrysanthemi (strain 3937)): pelW (Q05526)
